Fatty acid biosynthesis in Protochlamydia amoebophila (strain UWE25)

Class: Lipid metabolism

Member: Acyl carrier protein, gene acpP (pc1717), UniProt Q6MAF8
  Location: Cytoplasm
  Function: Carrier of the growing fatty acid chain in fatty acid biosynthesis.
  Evidence for the pathway: by sequence model
